RHEA:27582: (S)-2-hydroxymethylglutarate = 2-methyleneglutarate + H2O

Left side:
- (S)-2-hydroxymethylglutarate: CHEBI:180543; formula C6H8O5, charge -2; SMILES O=C([O-])CC[C@@H](CO)C(=O)[O-]
Right side:
- 2-methyleneglutarate [2-methylideneglutarate(2−)]: CHEBI:58056; formula C6H6O4, charge -2; SMILES C=C(CCC(=O)[O-])C(=O)[O-]
- H2O [water]: CHEBI:15377; formula H2O, charge 0; SMILES O
Reaction SMILES (left to right): O=C([O-])CC[C@@H](CO)C(=O)[O-]>>C=C(CCC(=O)[O-])C(=O)[O-].[H]O[H]
Status: approved, chemically balanced.
Cross-references: MetaCyc RXN-7640; KEGG R07986

Literature: PMID:16894175
